Organism: Enterococcaceae
Source: RegPrecise 3
Regulator type: Transcription factor
Regulation mode: repressor
Genomes: Enterococcus faecalis V583 (5 genes); Enterococcus faecium DO (4 genes)
Most common sites: ATAGTAAACTGGTTTACTAA, TTAGTAAACCAGTTTACTAA, TTACTAAAGTGGTTTACCTT

Regulated gene orthologs, most conserved first:
- pdp (Pyrimidine-nucleoside phosphorylase (EC 2.4.2.2)): 2 of 2 genomes (EF0173, EfaeDRAFT_0797)
- deoC (Deoxyribose-phosphate aldolase (EC 4.1.2.4)): 2 of 2 genomes (EF0174, EfaeDRAFT_0796)
- cdd (Cytidine deaminase (EC 3.5.4.5)): 2 of 2 genomes (EF0175, EfaeDRAFT_0795)
- EF0177 (Predicted nucleoside ABC transporter, substrate-binding component): 2 of 2 genomes (EF0176, EfaeDRAFT_0794)

Regulog: UriR - Enterococcaceae
Biological process: Nucleoside utilization
Effector: Pyrimidine nucleoside
Regulator family: LacI
